12,13-dihydroxyoctadecenoic acid
Rattus norvegicus, Comparative Toxicogenomics Database, MeSH C425204

Effects on cell and tissue processes:
- Plant Extracts inhibits the reaction [[Sodium Fluoride affects metabolic process] which results in decreased abundance of 12,13-dihydroxyoctadecenoic acid], in Serum (PMID 34089294)
- [Sodium Fluoride affects metabolic process] which results in decreased abundance of 12,13-dihydroxyoctadecenoic acid, in Serum (PMID 34089294)
